Benzoate degradation (KEGG pathway)

89 reactions in ModelSEED biochemistry, ordered through shared intermediates.

1. Parapyruvate <=> 2 Pyruvate
  4-hydroxy-4-methyl-2-oxoglutarate pyruvate-lyase (pyruvate-forming), rxn00004; EC 4.1.3.17; dG'0 4.2 +/- 0.6 kcal/mol (eQuilibrator)
2. Pyruvate + Acetaldehyde <=> 4-Hydroxy-2-oxovalerate
  4-hydroxy-2-oxopentanoate pyruvate-lyase (acetaldehyde-forming), rxn00540; EC 4.1.3.39; dG'0 -2.4 +/- 0.5 kcal/mol (eQuilibrator)
3. H2O + Oxopent-4-enoate <=> 4-Hydroxy-2-oxovalerate
  R02601, rxn01893; EC 4.2.1.80; dG'0 -5.1 +/- 0.5 kcal/mol (eQuilibrator)
4. NAD + CoA + Acetaldehyde <=> NADH + Acetyl-CoA + H+
  acetaldehyde:NAD+ oxidoreductase (CoA-acetylating), rxn00171; EC 1.2.1.10; dG'0 -4.9 +/- 0.6 kcal/mol (openTECR)
5. 2 Acetyl-CoA <=> CoA + Acetoacetyl-CoA
  Acetyl-CoA:acetyl-CoA C-acetyltransferase, rxn00178; EC 2.3.1.9; dG'0 5.7 +/- 0.6 kcal/mol (openTECR)
6. NADP + (S)-3-Hydroxybutyryl-CoA <=> NADPH + H+ + Acetoacetyl-CoA
  (S)-3-Hydroxybutanoyl-CoA:NADP+ oxidoreductase, rxn01452; EC 1.1.1.157; dG'0 5.3 +/- 0.4 kcal/mol (eQuilibrator)
7. 4-Carboxy-4-hydroxy-2-oxoadipate <=> Pyruvate + Oxaloacetate
  4-carboxy-4-hydroxy-2-oxoadipate oxaloacetate-lyase (pyruvate-forming), rxn00255; EC 4.1.3.17; dG'0 3.2 +/- 0.7 kcal/mol (eQuilibrator)
8. NADPH + O2 + H+ + Benzoate => H2O + NADP + 4-Hydroxybenzoate
  benzoate,NADPH:oxygen oxidoreductase (4-hydroxylating), rxn00959; EC 1.14.13.12
9. NADH + O2 + H+ + 4-Hydroxybenzoate => H2O + NAD + Protocatechuate
  4-hydroxybenzoate,NADH:oxygen oxidoreductase (3-hydroxylating), rxn00960; EC 1.14.13.33
10. H+ + Protocatechuate => CO2 + Catechol
  3,4-dihydroxybenzoate carboxy-lyase (catechol-forming), rxn00593; EC 4.1.1.63
11. O2 + Catechol => H+ + 2-Hydroxymuconic semialdehyde
  Catechol:oxygen 2,3-oxidoreductase (decyclizing), rxn00587; EC 1.13.11.2
12. H2O + 2-Hydroxymuconic semialdehyde => Formate + H+ + Oxopent-4-enoate
  2-hydroxymuconate-semialdehyde formylhydrolase, rxn01896; EC 3.7.1.9; dG'0 -9.5 +/- 0.5 kcal/mol (eQuilibrator)
13. ATP + CoA + Benzoate <=> PPi + AMP + Benzoyl-CoA
  benzoate:CoA ligase (AMP-forming), rxn01035; EC 6.2.1.25; dG'0 -2.8 +/- 0.4 kcal/mol (eQuilibrator)
14. 2 H2O + 2 ATP + Benzoyl-CoA + AH2 <=> 2 ADP + 2 Phosphate + Cyclohexa-1,5-dienecarbonyl-CoA + A
  cyclohexa-1,5-diene-1-carbonyl-CoA:ferredoxin oxidoreductase (aromatizing, ATP-forming), rxn06167; EC 1.3.7.8
15. H2O + Cyclohexa-1,5-dienecarbonyl-CoA <=> 6-Hydroxycyclohex-1-enecarbonyl-CoA
  Cyclohexa-1,5-dienecarbonyl-CoA hydro-lyase, rxn03876; EC 4.2.1.100; dG'0 -0.0 +/- 0.0 kcal/mol (openTECR)
16. NAD + 6-Hydroxycyclohex-1-enecarbonyl-CoA <=> NADH + H+ + 6-Ketoxycyclohex-1-ene-1-carboxyl-CoA
  R05581, rxn03863; EC 1.1.1.-, 1.1.1.368; dG'0 4.6 +/- 0.7 kcal/mol (eQuilibrator)
17. Benzoate => 3-Hydroxybenzoate
  R01427, rxn01040
18. NADPH + O2 + H+ + 3-Hydroxybenzoate => H2O + NADP + Protocatechuate
  3-hydroxybenzoate,NADPH:oxygen oxidoreductase (4-hydroxylating), rxn01189; EC 1.14.13.23
19. NADH + O2 + 2 H+ + Protocatechuate => H2O + NAD + CO2 + Hydroxyquinol
  protocatechuate,NADH:oxygen oxidoreductase (1-hydroxylating, decarboxylating), rxn01190; EC 1.13.11.-, 1.14.13.64
20. O2 + Hydroxyquinol => 2 H+ + 3-Hydroxy-cis,cis-muconate
  Benzene-1,2,4-triol:oxygen 1,2-oxidoreductase (decyclizing), rxn02852; EC 1.13.11.37
21. Maleylacetate <=> 3-Hydroxy-cis,cis-muconate
  R03892, rxn02746; dG'0 3.9 +/- 0.2 kcal/mol (eQuilibrator)
22. NADH + H+ + Maleylacetate => NAD + 3-Oxoadipate
  3-oxoadipate:NAD+ oxidoreductase, rxn02141; EC 1.3.1.32; dG'0 -15.5 +/- 0.4 kcal/mol (eQuilibrator)
23. Succinyl-CoA + 3-Oxoadipate <=> Succinate + 3-Oxoadipyl-CoA
  Succinyl-CoA:3-oxoadipate CoA-transferase, rxn02143; EC 2.8.3.6; dG'0 2.8 +/- 1.5 kcal/mol (dGPredictor)
24. Acetyl-CoA + Succinyl-CoA <=> CoA + 3-Oxoadipyl-CoA
  Succinyl-CoA:acetyl-CoA C-acyltransferase, rxn00598; EC 2.3.1.-, 2.3.1.16, 2.3.1.174; dG'0 7.6 +/- 0.7 kcal/mol (eQuilibrator)
25. NADPH + H+ + Maleylacetate => NADP + 3-Oxoadipate
  3-oxoadipate:NADP+ oxidoreductase, rxn02142; EC 1.3.1.32; dG'0 -15.5 +/- 0.4 kcal/mol (eQuilibrator)
26. H2O + 3-oxoadipate-enol-lactone <=> 3-Oxoadipate
  4-carboxymethylbut-3-en-4-olide enol-lactonohydrolase, rxn02144; EC 3.1.1.24
27. (S)-3-Hydroxybutyryl-CoA <=> H2O + Crotonyl-CoA
  (S)-3-Hydroxybutanoyl-CoA hydro-lyase, rxn02167; EC 4.2.1.-, 4.2.1.17, 4.2.1.55; dG'0 0.8 +/- 0.3 kcal/mol (openTECR)
28. 4-Carboxymuconolactone <=> H+ + 3-Carboxy-cis,cis-muconate
  2-Carboxy-2,5-dihydro-5-oxofuran-2-acetate lyase (decyclizing), rxn02369; EC 5.5.1.2
29. H+ + 3-Carboxy-cis,cis-muconate => 4-Carboxy-2,5-dihydro-2-oxofuran-5-acetate
  3-carboxy-2,5-dihydro-5-oxofuran-2-acetate lyase (decyclizing), rxn02370; EC 5.5.1.5
30. 4-Carboxymuconolactone => CO2 + 3-oxoadipate-enol-lactone
  4-Carboxymuconolactone carboxy-lyase, rxn02483; EC 4.1.1.44
31. NADH + O2 + H+ + Benzene => NAD + cis-Benzeneglycol
  benzene,NADH:oxygene 1,2-oxidoreductase, rxn02526; EC 1.14.12.3
32. NAD + cis-Benzeneglycol => NADH + H+ + Catechol
  cis-1,2-dihydrobenzene-1,2-diol:NAD+ oxidoreductase, rxn00583; EC 1.3.1.19
33. O2 + Catechol => 2 H+ + cis,cis-Muconate
  Catechol:oxygen 1,2-oxidoreductase(decyclizing), rxn00588; EC 1.13.11.1
34. H+ + cis,cis-Muconate <=> (S)-5-Oxo-2,5-dihydrofuran-2-acetate
  2,5-Dihydro-5-oxofuran-2-acetate lyase (decyclizing), rxn15641; EC 5.5.1.1; dG'0 -1.9 +/- 0.8 kcal/mol (openTECR)
35. (S)-5-Oxo-2,5-dihydrofuran-2-acetate => H+ + 3-oxoadipate-enol-lactone
  (S)-5-oxo-2,5-dihydrofuran-2-acetate delta3-delat2-isomerase, rxn15642; EC 5.3.3.4
36. 4-Carboxy-4-hydroxy-2-oxoadipate <=> H2O + 4-Oxalomesaconate
  2-hydroxy-4-oxobutane-1,2,4-tricarboxylate 2,3-hydro-lyase, rxn03089; EC 4.2.1.83; dG'0 1.6 +/- 0.5 kcal/mol (eQuilibrator)
37. 4-Oxalomesaconate <=> 4-Carboxy-2-hydroxyhexa-2,4-dienedioate
  R07839, rxn07630; EC 5.3.3.10; dG'0 3.9 +/- 0.2 kcal/mol (eQuilibrator)
38. Parapyruvate <=> H2O + 4-Methylene-2-oxoglutarate
  R05078, rxn03442; EC 4.2.1.-; dG'0 1.6 +/- 0.5 kcal/mol (eQuilibrator)
39. NADH + O2 + 2 H+ + Orthanilic acid => NAD + NH3 + 3-Sulfocatechol
  2-aminobenzenesulfonate, NADH:oxygen oxidoreductase (2,3-hydroxylating, ammonia-forming), rxn03496; EC 1.14.12.14
40. H2O + O2 + 3-Sulfocatechol => 2 H+ + Sulfite + 2-Hydroxymuconate
  2,3-dihydroxybenzenesulfonate 2,3-dioxygenase, rxn07602; EC 1.13.11.2
41. 2-Hydroxymuconate <=> 4-Oxalocrotonate
  R03966, rxn02788; EC 5.3.2.-, 5.3.2.6; dG'0 -3.9 +/- 0.2 kcal/mol (eQuilibrator)
42. H+ + 4-Oxalocrotonate => CO2 + Oxopent-4-enoate
  4-Oxalocrotonate carboxy-lyase, rxn01894; EC 4.1.1.77
43. NADH + H+ + 6-Carboxyhex-2-enoyl-CoA => NAD + Pimeloyl-CoA
  pimeloyl-CoA:NAD+ oxidoreductase, rxn03622; EC 1.3.1.62; dG'0 -15.5 +/- 0.4 kcal/mol (eQuilibrator)
44. H2O + 2-Oxocyclohexane-1-carbonyl-CoA <=> H+ + Pimeloyl-CoA
  R05592, rxn03871; EC 3.1.2.-
45. NAD + 2-Hydroxycyclohexane-1-carboxyl-CoA <=> NADH + H+ + 2-Oxocyclohexane-1-carbonyl-CoA
  R05582, rxn03864; EC 1.1.1.-; dG'0 2.2 +/- 0.4 kcal/mol (eQuilibrator)
46. 2-Hydroxycyclohexane-1-carboxyl-CoA => H2O + Cyclohex-1-ene-1-carboxyl-CoA
  R05600, rxn03879; EC 4.2.1.-; dG'0 -14.5 +/- 0.7 kcal/mol (eQuilibrator)
47. Cyclohex-1-ene-1-carboxyl-CoA + Electron-transferring flavoprotein <=> Cyclohexa-1,5-dienecarbonyl-CoA + Reduced electron-transferring flavoprotein
  cyclohex-1-ene-1-carbonyl-CoA:electron transfer flavoprotein oxidoreductase, rxn39933; EC 1.3.8.10
48. Cyclohexa-1,5-dienecarbonyl-CoA <=> Cyclohex-2,5-diene-1-carboxyl-CoA
  R05609, rxn03888
49. H2O + 6-Carboxyhex-2-enoyl-CoA <=> 3-Hydroxypimelyl-CoA
  R05601, rxn03880; EC 4.2.1.-; dG'0 -0.6 +/- 0.4 kcal/mol (eQuilibrator)
50. NAD + 3-Hydroxypimelyl-CoA <=> NADH + H+ + 3-Ketopimelyl-CoA
  3-hydroxypimeloyl-CoA:NAD+ oxidoreductase, rxn03617; EC 1.1.1.259; dG'0 6.4 +/- 0.3 kcal/mol (eQuilibrator)
51. CoA + 3-Ketopimelyl-CoA <=> Acetyl-CoA + Glutaryl-CoA
  R05586, rxn03866; EC 2.3.1.-; dG'0 -7.4 +/- 0.4 kcal/mol (eQuilibrator)
52. Glutaryl-CoA + A <=> Glutaconyl-1-CoA + AH2
  glutaryl-CoA:(acceptor) 2,3-oxidoreductase (non-decarboxylating), rxn06938; EC 1.3.99.32, 1.3.99.7
53. H+ + Glutaconyl-1-CoA => CO2 + Crotonyl-CoA
  Glutaconyl-1-CoA carboxy-lyase, rxn02169; EC 4.1.1.70, 7.2.4.e
54. ATP + CoA + Hexahydrobenzoic acid <=> PPi + AMP + Cyclohexane-1-carboxyl-CoA
  R05620, rxn03896; EC 6.2.1.-; dG'0 -2.8 +/- 0.4 kcal/mol (eQuilibrator)
55. Cyclohexane-1-carboxyl-CoA + A <=> Cyclohex-1-ene-1-carboxyl-CoA + AH2
  R05619, rxn06944; EC 1.3.-.-
56. O2 + 4-Anisic acid + AH2 <=> H2O + Formaldehyde + 4-Hydroxybenzoate + A
  4-Methoxybenzoate,hydrogen-donor:oxygen oxidoreductase (O-demethylating), rxn05960; EC 1.14.99.15
57. NADH + O2 + 2 H+ + 4-Hydroxybenzoate => H2O + NAD + CO2 + Quinol
  4-hydroxybenzoate,NADH:oxygen oxidoreductase (1-hydroxylating, decarboxylating), rxn00961; EC 1.14.13.64
58. NADH + O2 + H+ + Benzoate => NAD + cis-1,2-dihydroxybenzoate
  R05621, rxn03897; EC 1.14.12.10
59. NAD + cis-1,2-dihydroxybenzoate => NADH + CO2 + Catechol
  (1R,6S)-1,6-dihydroxycyclohexa-2,4-diene-1-carboxylate:NAD+ oxidoreductase (decarboxylating), rxn00584; EC 1.3.1.25
60. NADPH + O2 + H+ + Benzoate => NADP + cis-1,2-dihydroxybenzoate
  R05622, rxn03898; EC 1.14.12.10
61. NADH + O2 + H+ + Benzene => H2O + NAD + Phenol
  phenol hydroxylase, rxn39978
62. NADH + O2 + H+ + Phenol => H2O + NAD + Catechol
  phenol hydroxylase, rxn39979; EC 1.14.13.M20
63. H+ + 2,3-Dihydroxybenzoate => CO2 + Catechol
  2,3-dihydroxybenzoate carboxy-lyase, rxn00592; EC 4.1.1.46
64. NADPH + O2 + H+ + 4-Hydroxybenzoate => H2O + NADP + Protocatechuate
  4-hydroxybenzoate,NADPH:oxygen oxidoreductase (3-hydroxylating), rxn00962; EC 1.14.13.2, 1.14.13.33
65. NADPH + O2 + 2 H+ + Protocatechuate => H2O + NADP + CO2 + Hydroxyquinol
  protocatechuate,NADPH:oxygen oxidoreductase (1-hydroxylating, decarboxylating), rxn01191; EC 1.13.11.-, 1.14.13.64
66. NADPH + O2 + 2 H+ + 4-Hydroxybenzoate => H2O + NADP + CO2 + Quinol
  4-hydroxybenzoate,NADPH:oxygen oxidoreductase (1-hydroxylating, decarboxylating), rxn00963; EC 1.14.13.64
67. ATP + CoA + 4-Hydroxybenzoate <=> PPi + AMP + 4-Hydroxybenzoyl-CoA
  4-Hydroxybenzoate:CoA ligase (AMP-forming), rxn00964; EC 6.2.1.27; dG'0 -1.8 +/- 0.4 kcal/mol (eQuilibrator)
68. H2O + 4-Hydroxybenzoyl-CoA => CoA + H+ + 4-Hydroxybenzoate
  4-Hydroxybenzoyl-CoA hydrolase, rxn00965; EC 3.1.2.23; dG'0 -8.0 +/- 0.4 kcal/mol (eQuilibrator)
69. O2 + 2,3-Dihydroxybenzoate => H+ + 3-Carboxy-2-hydroxymuconate semialdehyde
  2,3-Dihydroxybenzoate:oxygen 3,4-oxidoreductase (decyclizing), rxn01096; EC 1.13.11.14
70. H+ + 3-Carboxy-2-hydroxymuconate semialdehyde => CO2 + 2-Hydroxymuconic semialdehyde
  R02763, rxn01994
71. H2O + NAD + 2-Hydroxymuconic semialdehyde => NADH + 2 H+ + 2-Hydroxymuconate
  2-Hydroxymuconate semialdehyde:NAD+ 6-oxidoreductase, rxn01993; EC 1.2.1.32, 1.2.1.85; dG'0 -8.9 +/- 0.4 kcal/mol (eQuilibrator)
72. O2 + Protocatechuate => 2 H+ + 3-Carboxy-cis,cis-muconate
  Protocatechuate:oxygen 3,4-oxidoreductase (decyclizing), rxn01192; EC 1.13.11.3
73. O2 + Protocatechuate => H+ + 4-Carboxy-2-hydroxymuconate semialdehyde
  Protocatechuate:oxygen 4,5-oxidoreductase (decyclizing), rxn01193; EC 1.13.11.8
74. 4-Carboxy-2-hydroxymuconate semialdehyde => 2-Hydroxy-2-hydropyrone-4,6-dicarboxylate
  2-Hydroxy-2-hydropyrone-4,6-dicarboxylate lyase (decyclizing), rxn03097; EC 5.5.1.1
75. NAD + 2-Hydroxy-2-hydropyrone-4,6-dicarboxylate <=> NADH + H+ + 2-Pyrone-4,6-dicarboxylate
  2-hydroxy-2-hydropyrone-4,6-dicarboxylate:NAD+ 6-oxidoreductase, rxn02981; EC 1.1.1.312, 1.2.1.45
76. H2O + 2-Pyrone-4,6-dicarboxylate => H+ + 4-Carboxy-2-hydroxyhexa-2,4-dienedioate
  2-pyrone-4,6-dicarboxylate lactonohydrolase, rxn02980; EC 3.1.1.57
77. NADH + O2 + H+ + 3-Hydroxybenzoate => H2O + NAD + Gentisate
  3-hydroxybenzoate,NADH:oxygen oxidoreductase (6-hydroxylating), rxn01884; EC 1.14.13.24
78. H2O + H+ + 4-Oxalocrotonate => CO2 + 4-Hydroxy-2-oxovalerate
  R04223, rxn02948; EC 4.1.1.-
79. NADP + 2-Hydroxy-2-hydropyrone-4,6-dicarboxylate <=> NADPH + H+ + 2-Pyrone-4,6-dicarboxylate
  4-carboxy-2-hydroxymuconate semialdehyde hemiacetal:NADP+ 2-oxidoreductase, rxn02982; EC 1.1.1.312, 1.2.1.45
80. H2O + 2-Pyrone-4,6-dicarboxylate => H+ + 4-Oxalomesaconate
  2-pyrone-4,6-dicarboxylate hydrolase, rxn23791; EC 3.1.1.57
81. 4-Oxalomesaconate <=> 4-Carboxy-2-hydroxy-cis,cis-muconate
  4-oxalomesaconate keto-enol-isomerase, rxn16552; EC 5.3.2.8, 5.3.3.16; dG'0 3.9 +/- 0.2 kcal/mol (eQuilibrator)
82. H+ + 3-Hydroxypimelyl-CoA => 2 H2O + 6-Ketoxycyclohex-1-ene-1-carboxyl-CoA
  R05594, rxn03873; EC 3.7.1.-, 3.7.1.21
83. Cyclohexa-1,5-dienecarbonyl-CoA => Cyclohex-1,4-diene-1-carboxyl-CoA
  R05610, rxn03889; dG'0 -2.4 +/- 0.6 kcal/mol (eQuilibrator)
84. O2 + 3-Hydroxybenzoate + AH2 <=> H2O + 2,3-Dihydroxybenzoate + A
  3-Hydroxybenzoate, hydrogen-donor:oxygen oxidoreduxtase (2-hydroxylating), rxn06014; EC 1.14.99.23
85. H2O + 4-Carboxy-2-hydroxymuconate semialdehyde => Formate + H+ + 4-Methylene-2-oxoglutarate
  R04488, rxn11610; EC 3.7.1.-; dG'0 -14.0 +/- 0.5 kcal/mol (eQuilibrator)
86. 4-Hydroxybenzoyl-CoA + AH2 <=> H2O + Benzoyl-CoA + A
  benzoyl-CoA:acceptor oxidoreductase, rxn11651; EC 1.3.7.9
87. 2 H2O + 2 ATP + Benzoyl-CoA + Reducedferredoxin <=> 2 ADP + 2 Phosphate + Cyclohexa-1,5-dienecarbonyl-CoA + Oxidizedferredoxin
  cyclohexa-1,5-diene-1-carbonyl-CoA:ferredoxin oxidoreductase (aromatizing, ATP-forming), rxn39342
88. 2 H+ + Cyclohexa-1,5-dienecarbonyl-CoA <=> Cyclohex-1-ene-1-carboxyl-CoA
  R09252, rxn16112
89. 2 H+ + 4-Hydroxybenzoyl-CoA + Reducedferredoxin <=> H2O + Benzoyl-CoA + Oxidizedferredoxin
  benzoyl-CoA:acceptor oxidoreductase, rxn39495